Data on one enzyme class from the literature (BRENDA) (part 2 of 4)
Reaction: L-alanine + 2-oxoglutarate = pyruvate + L-glutamate
Natural substrates and products in Lachancea kluyveri: L-alanine + 2-oxoglutarate -> pyruvate + L-glutamate [Escalera-Fanjul 2017]
Substrates and products in Lachancea kluyveri: 4-aminobutanoate + 2-oxoglutarate -> 4-oxobutanoate + L-glutamate [Andersen 2007]; beta-alanine + 2-oxoglutarate -> malonic semialdehyde + L-glutamate [Andersen 2007]
Cofactors in Lachancea kluyveri: pyridoxal 5'-phosphate (required) [Andersen 2007]; pyridoxal 5'-phosphate [Escalera-Fanjul 2017]
KM in Lachancea kluyveri: 2.1 mM for 2-oxoglutarate (pH 8.0, 30°C) [Andersen 2007]; 7.6 mM for beta-Alanine [Andersen 2007]; 7.6 mM for beta-Alanine (pH 8.0, 30°C) [Andersen 2007]; 0.22 mM for 2-oxoglutarate (pH and temperature not specified in the publication) [Escalera-Fanjul 2017]; 4.88 mM for L-alanine (pH and temperature not specified in the publication) [Escalera-Fanjul 2017]
kcat in Lachancea kluyveri: 355 s-1 for L-alanine (pH and temperature not specified in the publication) [Escalera-Fanjul 2017]
Specific activity in Lachancea kluyveri: 0.75 µmol/min/mg (substrate gamma-aminobutanoate, continuous assay with succinate dehydrogenase, pH 8.0, 30°C) [Andersen 2007]; 1.6 µmol/min/mg (substrate gamma-aminobutanoate, continuous assay using malonic semialdehyde decarboxylase and alcohol dehydrogenase, pH 8.0, 30°C) [Andersen 2007]; 3.52 µmol/min/mg (substrate beta-alanine, discontinuous determination of glutamate using glutamate dehydrogenase in the presence of 10 M hydrazine, pH 8.0, 30°C) [Andersen 2007]; 4.5 µmol/min/mg (substrate beta-alanine, continuous assay using malonic semialdehyde decarboxylase and alcohol dehydrogenase, pH 8.0, 30°C) [Andersen 2007]
Subunits in Lachancea kluyveri: dimer (2 * 56000, SDS-PAGE) [Andersen 2007]; dimer (2 * 55500, gel filtration) [Andersen 2007]; homodimer (2 * 50000, SDS-PAGE) [Escalera-Fanjul 2017]; homodimer (2 * 61160, calculated from amino acid sequence) [Escalera-Fanjul 2017]
Molecular weight in Lachancea kluyveri: 55500 Da (2 * 55500, gel filtration) [Andersen 2007]; 56000 Da (2 * 56000, SDS-PAGE) [Andersen 2007]; 111000 Da (gel filtration) [Andersen 2007]; 111000 Da (PAGE) [Andersen 2007]; 100100 Da (dynamic light scattering) [Escalera-Fanjul 2017]
pH optimum in Lachancea kluyveri: 8 [Andersen 2007]; 7 [Escalera-Fanjul 2017]
pH range in Lachancea kluyveri: 7-9 (more than 70% of maximum activity) [Andersen 2007]
pH stability in Lachancea kluyveri: 7-9 (70% of activity remaining at pH values of 7 and 9) [Andersen 2007]
Storage in Lachancea kluyveri: 4°C, 12 days, 57% residual activity [Andersen 2007]
Cloning in Lachancea kluyveri: expression as His-tagged protein [Andersen 2007]; expressed in Escherichia coli Rosetta2 (DE3) cells [Escalera-Fanjul 2017]
Purification in Lachancea kluyveri: Sepharose S12 gel filtration and nickel-chelating Sepharose column chromatography [Andersen 2007]; Ni-NTA agarose column chromatography [Escalera-Fanjul 2017]
Substrates and products in Zea mays: L-alanine + 2-oxoglutarate <=> pyruvate + L-glutamate (highly specific for alanine and 2-oxoglutarate) [Orzechowski 1999a]; L-alanine + 2-oxoglutarate <=> pyruvate + L-glutamate [Duff 2012]
Cofactors in Zea mays: pyridoxal 5'-phosphate [Orzechowski 1999a, Duff 2012]
Inhibitors (-) in Zea mays: 3-chloro-L-alanine (0.1 mM, 78% inhibition) [Orzechowski 1999b]; Cd2+ (0.1 mM, complete inhibition) [Orzechowski 1999b]; cycloserine (0.1 mM, 98% inhibition) [Orzechowski 1999b]; p-hydroxymercuribenzoate (0.1 mM, 72% inhibition) [Orzechowski 1999b]; Zn2+ (1 mM, 75% inhibition) [Orzechowski 1999b]
KM in Zea mays: 0.2 mM for 2-oxoglutarate (25°C, pH 8.0) [Duff 2012]; 0.37 mM for 2-oxoglutarate (25°C, pH 8.0) [Duff 2012]; 0.42 mM for pyruvate (25°C, pH 8.0) [Duff 2012]; 0.54 mM for pyruvate (25°C, pH 8.0) [Duff 2012]; 0.55 mM for L-glutamate (25°C, pH 8.0) [Duff 2012]; 0.56 mM for L-glutamate (25°C, pH 8.0) [Duff 2012]; 0.62 mM for L-alanine (25°C, pH 8.0) [Duff 2012]; 3.06 mM for L-alanine (25°C, pH 8.0) [Duff 2012]
kcat in Zea mays: 0.33 s-1 for L-alanine (cofactor: 2-oxoglutarate, 25°C, pH 8.0) [Duff 2012]; 0.33 s-1 for 2-oxoglutarate (cofactor: L-alanine, 25°C, pH 8.0) [Duff 2012]; 0.67 s-1 for pyruvate (cofactor: L-glutamate, 25°C, pH 8.0) [Duff 2012]; 0.67 s-1 for L-glutamate (cofactor: pyruvate, 25°C, pH 8.0) [Duff 2012]; 5.49 s-1 for L-alanine (cofactor: 2-oxoglutarate, 25°C, pH 8.0) [Duff 2012]; 5.49 s-1 for 2-oxoglutarate (cofactor: L-alanine, 25°C, pH 8.0) [Duff 2012]; 6.56 s-1 for pyruvate (cofactor: L-glutamate, 25°C, pH 8.0) [Duff 2012]; 6.56 s-1 for L-glutamate (cofactor: pyruvate, 25°C, pH 8.0) [Duff 2012]
Specific activity in Zea mays: 127.5 µmol/min/mg [Orzechowski 1999a]; 1.39 µmol/min/mg [Orzechowski 1999b]
Source tissue in Zea mays: leaf [Orzechowski 1999a]
Subunits in Zea mays: dimer (2 * 50000, SDS-PAGE) [Orzechowski 1999a]
Molecular weight in Zea mays: 50000 Da (2 * 50000, SDS-PAGE) [Orzechowski 1999a]; 95000 Da (gel filtration) [Orzechowski 1999a]
Cloning in Zea mays: expressed in Escherichia coli as a His-tagged fusion protein [Duff 2012]
Purification in Zea mays: ammonium sulfate, hydroxylapatite, preparative electrophoresis [Orzechowski 1999b]
Natural substrates and products in Saccharomyces cerevisiae: L-alanine + 2-oxoglutarate -> pyruvate + L-glutamate [Escalera-Fanjul 2017]; L-alanine + 2-oxoglutarate <=> pyruvate + L-glutamate [Rojas-Ortega 2018]
Substrates and products in Saccharomyces cerevisiae: L-alanine + 2-oxoglutarate <=> pyruvate + L-glutamate [Duff 2012]; L-alanine + 2-oxoglutarate -> pyruvate + L-glutamate [McAllister 2013]; pyruvate + L-glutamate -> L-alanine + 2-oxoglutarate [McAllister 2013]
Cofactors in Saccharomyces cerevisiae: pyridoxal 5'-phosphate [Duff 2012, Escalera-Fanjul 2017, Rojas-Ortega 2018]
Inhibitors (-) in Saccharomyces cerevisiae: (aminooxy)acetate [Duff 2012]; cycloserine [Duff 2012]
KM in Saccharomyces cerevisiae: 0.2 mM for 2-oxoglutarate (25°C, pH 8.0) [Duff 2012]; 0.24 mM for L-glutamate (25°C, pH 8.0) [Duff 2012]; 0.4 mM for pyruvate (25°C, pH 8.0) [Duff 2012]; 3.6 mM for L-alanine (25°C, pH 8.0) [Duff 2012]; 0.02 mM for 2-oxoglutarate (pH 8.0, 20°C) [McAllister 2013]; 0.9 mM for L-glutamate (pH 8.0, 20°C) [McAllister 2013]; 4 mM for L-alanine (pH 8.0, 20°C) [McAllister 2013]; 16.5 mM for pyruvate (pH 8.0, 20°C) [McAllister 2013]; 0.67 mM for 2-oxoglutarate (at pH 7.5 and 25°C) [Rojas-Ortega 2018]; 10.39 mM for L-alanine (at pH 7.5 and 25°C) [Rojas-Ortega 2018]
kcat in Saccharomyces cerevisiae: 6.09 s-1 for L-alanine (cofactor: 2-oxoglutarate, 25°C, pH 8.0) [Duff 2012]; 6.09 s-1 for 2-oxoglutarate (cofactor: L-alanine, 25°C, pH 8.0) [Duff 2012]; 8.64 s-1 for pyruvate (cofactor: L-glutamate, 25°C, pH 8.0) [Duff 2012]; 8.64 s-1 for L-glutamate (cofactor: pyruvate, 25°C, pH 8.0) [Duff 2012]; 698 s-1 for L-alanine (at pH 7.5 and 25°C) [Rojas-Ortega 2018]
Localisation in Saccharomyces cerevisiae: mitochondrion [McAllister 2013]
Subunits in Saccharomyces cerevisiae: homodimer (2 * 61000, SDS-PAGE) [Rojas-Ortega 2018]
Molecular weight in Saccharomyces cerevisiae: 147000 Da (gel filtration) [Rojas-Ortega 2018]
Cloning in Saccharomyces cerevisiae: expressed in Escherichia coli as a His-tagged fusion protein [Duff 2012]; expression in Escherichia coli [McAllister 2013]; expressed in Escherichia coli Rosetta2 (DE3) cells [Rojas-Ortega 2018]
Purification in Saccharomyces cerevisiae: Ni-NTA agarose column chromatography [Rojas-Ortega 2018]
Substrates and products in Pyrococcus furiosus: aspartate + 2-oxoglutarate -> malate + L-glutamate (14% of activity with glutamate and pyruvate) [Ward 2000]; aspartate + pyruvate -> malate + alanine (10% of activity with alanine and 2-oxoglutarate) [Ward 2000]; L-alanine + 2-oxoglutarate <=> pyruvate + L-glutamate [Ward 2000]; L-alanine + 2-oxoglutarate -> pyruvate + L-glutamate [McAllister 2013]; pyruvate + L-glutamate -> L-alanine + 2-oxoglutarate [McAllister 2013]
KM in Pyrococcus furiosus: 0.9 mM for 2-oxoglutarate (pH 7.2, 80°C, native enzyme) [Ward 2000]; 1.1 mM for 2-oxoglutarate (pH 7.2, 80°C, recombinant enzyme) [Ward 2000]; 2.8 mM for alanine (pH 7.2, 80°C, native enzyme) [Ward 2000]; 3.2 mM for L-alanine (pH 7.2, 80°C, recombinant enzyme) [Ward 2000]; 4.3 mM for glutamate (pH 7.2, 80°C, native enzyme) [Ward 2000]; 4.7 mM for glutamate (pH 7.2, 80°C, recombinant enzyme) [Ward 2000]; 5.4 mM for pyruvate (pH 7.2, 80°C, native enzyme) [Ward 2000]; 5.6 mM for pyruvate (pH 7.2, 80°C, recombinant enzyme) [Ward 2000]; 0.02 mM for 2-oxoglutarate (pH 8.0, 20°C) [McAllister 2013]; 0.9 mM for L-glutamate (pH 8.0, 20°C) [McAllister 2013]; 4 mM for L-alanine (pH 8.0, 20°C) [McAllister 2013]; 16.5 mM for pyruvate (pH 8.0, 20°C) [McAllister 2013]
Specific activity in Pyrococcus furiosus: 158 µmol/min/mg (native enzyme) [Ward 2000]; 243 µmol/min/mg (recombinant enzyme) [Ward 2000]
Localisation in Pyrococcus furiosus: mitochondrion [McAllister 2013]
Subunits in Pyrococcus furiosus: dimer (2 * 46000, SDS-PAGE) [Ward 2000]
Molecular weight in Pyrococcus furiosus: 46000 Da (2 * 46000, SDS-PAGE) [Ward 2000]; 93400 Da (gel filtration) [Ward 2000]
pH optimum in Pyrococcus furiosus: 6.5-7.8 (native and recombinant enzyme) [Ward 2000]
pH range in Pyrococcus furiosus: 5.5-8.2 (native and recombinant enzyme) [Ward 2000]
Temperature optimum in Pyrococcus furiosus: above 95°C, native and recombinant enzyme [Ward 2000]
Temperature range in Pyrococcus furiosus: 30-95 °C (native and recombinant enzyme) [Ward 2000]
Cloning in Pyrococcus furiosus: expression in Escherichia coli [Ward 2000, McAllister 2013]
Purification in Pyrococcus furiosus: native enzyme, Q-Sepharose, phenyl-Sepharose, hydroxyapatite, S-Sepharose, Mono Q, Superdex 200, recombinant enzyme, heat treatment, Mono Q [Ward 2000]
Application in Pyrococcus furiosus: agriculture (expression of AlaAT variants from diverse sources and different subcellular locations, in the wild-type Arabidopsis thaliana Col-0 background and alaat1, alaat2 knockout background under various conditions. Both the physical and physiological properties of AlaAT over-expressing transgenic plants demonstrate significant differences between plants expressing the different AlaAT enzymes under different external conditions. Plants over-expressing Mus musculus AlaAT1 and Hordeum vulgare AlaAT constitutively show increased leaf area.Pyrococcus furiosus AlaAT over-expressing cells take-up external leucine and alanine more effectively) [McAllister 2015]
Substrates and products in Bos taurus: L-alanine + 2-oxoglutarate -> pyruvate + L-glutamate [Agarwal 1985, Ruscak 1982]
Inhibitors (-) in Bos taurus: Ag+ [Agarwal 1985]; Al3+ [Agarwal 1985]; Citric acid [Agarwal 1985]; Co2+ [Agarwal 1985]; Cu2+ (reversed by L-cysteine and pyridoxal phosphate) [Agarwal 1985]; EDTA [Agarwal 1985]; Fumaric acid [Agarwal 1985]; Hg2+ [Agarwal 1985]; Maleic acid [Agarwal 1985]; oxalic acid [Agarwal 1985]; Pb2+ (reversed by L-cysteine and pyridoxal phosphate) [Agarwal 1985]; Zn2+ [Agarwal 1985]
KM in Bos taurus: 0.0058 mM for 2-oxoglutarate (pH 7.5, 35°C) [Agarwal 1985]; 0.59 mM for L-alanine (pH 7.5, 35°C) [Agarwal 1985]; 0.4 mM for pyruvate (pH 7.5 mitochondrial alanine aminotransferase) [Ruscak 1982]; 0.5 mM for pyruvate (pH 7.5, cytosolic alanine aminotransferase) [Ruscak 1982]; 0.7 mM for 2-oxoglutarate (pH 7.5, mitochondrial and cytosolic alanine aminotransferase) [Ruscak 1982]; 4.3 mM for glutamate (pH 7.5, cytosolic alanine aminotransferase) [Ruscak 1982]; 5.1 mM for L-alanine (pH 7.5, mitochondrial alanine aminotransferase) [Ruscak 1982]; 6.6 mM for L-glutamate (pH 7.5, mitochondrial alanine aminotransferase) [Ruscak 1982]; 30.3 mM for L-alanine (pH 7.5, cytosolic alanine aminotransferase) [Ruscak 1982]
Source tissue in Bos taurus: erythrocyte (stroma) [Agarwal 1985]; brain (cortex) [Ruscak 1982]
Molecular weight in Bos taurus: 92000 Da [Agarwal 1985]
pH optimum in Bos taurus: 7.5 [Agarwal 1985]; 7.8 [Ruscak 1982]
Temperature optimum in Bos taurus: 35 °C [Agarwal 1985]
Purification in Bos taurus: DEAE-Sephadex [Agarwal 1985]; ammonium sulfate, Sephadex G-150, DEAE-Sephadex, partial purification [Ruscak 1982]
Reaction and mechanism in Oryctolagus cuniculus: L-alanine + 2-oxoglutarate = pyruvate + L-glutamate (ping pong bi bi mechanism) [Tamaki 1982]
Natural substrates and products in Oryctolagus cuniculus: L-alanine + 2-oxoglutarate -> pyruvate + L-glutamate (important function in beta-alanine metabolism) [Tamaki 1982]
Substrates and products in Oryctolagus cuniculus: 2-oxoglutarate + 5-aminopentanoate -> glutamate + 5-oxopentanoate (121% of the activity with beta-alanine) [Tamaki 1982]; 2-oxoglutarate + 6-aminohexanoate -> glutamate + 6-oxohexanoate (8% of the activity with beta-alanine) [Tamaki 1982]; 2-oxoglutarate + DL-3-aminoisobutanoate -> glutamate + 3-oxoisobutanoate (51% of the activity with beta-alanine) [Tamaki 1982]; 4-aminobutanoate + 2-oxoglutarate -> 4-oxobutanoate + glutamate (at 131% of the activity with beta-alanine) [Tamaki 1982]; beta-alanine + glyoxylic acid -> malonic semialdehyde + glycine (7% of the activity with 2-oxoglutarate) [Tamaki 1982]; beta-alanine + pyruvate -> malonic semialdehyde + alanine (1% of the activity with 2-oxoglutarate) [Tamaki 1982]; L-alanine + 2-oxoglutarate -> pyruvate + L-glutamate [Tamaki 1982]
Cofactors in Oryctolagus cuniculus: pyridoxal 5'-phosphate (1 mol of pyridoxal 5'-phosphate per mol of dimer) [Tamaki 1982]
Inhibitors (-) in Oryctolagus cuniculus: 2-oxoglutarate (substrate inhibition at neutral pH, not seen at pH 8.8) [Tamaki 1982]; 6-Azauracil (1.5 mM, 50% inhibition) [Tamaki 1982]; not inhibited by 6-azauridine or 6-azauridine 5'-phosphate [Tamaki 1982]
KM in Oryctolagus cuniculus: 0.51 mM for 4-aminobutanoate (pH 8.8, 37°C, cosubstrate 2-oxoglutarate) [Tamaki 1982]; 0.54 mM for 2-oxoglutarate (pH 8.8, 37°C) [Tamaki 1982]; 1.4 mM for 2-oxoglutarate (pH 8.8, 37°C, cosubstrate beta-alanine) [Tamaki 1982]; 3.9 mM for beta-Alanine (pH 8.8, 37°C, cosubstrate 2-oxoglutarate) [Tamaki 1982]
Specific activity in Oryctolagus cuniculus: 1.58 µmol/min/mg [Tamaki 1982]
Source tissue in Oryctolagus cuniculus: liver [Tamaki 1982]
Subunits in Oryctolagus cuniculus: dimer (2 * 48000, SDS-PAGE) [Tamaki 1982]
Molecular weight in Oryctolagus cuniculus: 48000 Da (2 * 48000, SDS-PAGE) [Tamaki 1982]; 95000 Da (gel filtration) [Tamaki 1982]; 118000 Da (sucrose density gradient centrifugation) [Tamaki 1982]
pH optimum in Oryctolagus cuniculus: 8.8 [Tamaki 1982]
Storage in Oryctolagus cuniculus: -25°C, 10 mM potassium phosphate, pH 7.5, 1 mM EDTA, 2 mM 2-mercaptoethanol, 0.04 mM pyridoxal 5'-phosphate, a few days, 50% loss of activity [Tamaki 1982]; 4°C, 80% saturated solution of ammonium sulfate, 10 days, 40% loss of activity [Tamaki 1982]
Purification in Oryctolagus cuniculus: heat treatment, ammonium sulfate, DEAE-Sepharose, hydroxylapatite, Sephacryl S-200 [Tamaki 1982]
Substrates and products in Candida maltosa: L-alanine + 2-oxobutyrate -> pyruvate + 2-aminobutanoate (10.2% of the activity with 2-oxoglutarate) [Umemura 1994]; L-alanine + 2-oxoglutarate <=> pyruvate + L-glutamate [Umemura 1994]; L-glutamate + 2-oxobutyrate -> 2-oxoglutarate + 2-aminobutanoate (32.4% of the activity with pyruvate) [Umemura 1994]
Cofactors in Candida maltosa: pyridoxal 5'-phosphate (a pyridoxal phosphate protein, 2 mol pyridoxal phosphate per mol of enzyme) [Umemura 1994]
Inhibitors (-) in Candida maltosa: Aminooxyacetate (2 mM, complete inhibition) [Umemura 1994]; Hg2+ (0.1 mM, 81% inhibition) [Umemura 1994]; hydroxylamine (2 mM, 73% inhibition) [Umemura 1994]; p-hydroxymercuribenzoate (1 mM, 87% inhibition) [Umemura 1994]
KM in Candida maltosa: 0.16 mM for pyruvate (pH 7.5, 25°C) [Umemura 1994]; 0.37 mM for 2-oxoglutarate (pH 7.5, 25°C) [Umemura 1994]; 2.6 mM for L-alanine (pH 7.5, 25°C) [Umemura 1994]; 6.3 mM for L-glutamate (pH 7.5, 25°C) [Umemura 1994]
Specific activity in Candida maltosa: 156 µmol/min/mg (reverse reaction) [Umemura 1994]; 594 µmol/min/mg (forward reaction) [Umemura 1994]
Subunits in Candida maltosa: dimer (2 * 52000, SDS-PAGE) [Umemura 1994]
Molecular weight in Candida maltosa: 52000 Da (2 * 52000, SDS-PAGE) [Umemura 1994]; 99000 Da (gel filtration) [Umemura 1994]
pH optimum in Candida maltosa: 6-7.5 [Umemura 1994]
pH range in Candida maltosa: 5.5-9.5 (approx. 70% of maximal activity at pH 5.5, approx. 50% of maximal activity at pH 9.5) [Umemura 1994]
Temperature optimum in Candida maltosa: 55 °C [Umemura 1994]
Temperature range in Candida maltosa: 25-55 °C (strong decrease above) [Umemura 1994]
pH stability in Candida maltosa: 7.5 (40°C, 30 min, 50% loss of activity) [Umemura 1994]; 8.5-9.5 (more stable at alkaline pH than at neutral pH) [Umemura 1994]; 9 (40°C, 30 min, 5% loss of activity) [Umemura 1994]
Thermal stability in Candida maltosa: 40 °C (30 min, 50% loss of activity at pH 7.5, 5% loss of activity at pH 9.0) [Umemura 1994]
Reaction and mechanism in Chlamydomonas reinhardtii: L-alanine + 2-oxoglutarate = pyruvate + L-glutamate (ping pong bi bi mechanism) [Lain-Guelbenzu 1991]
Substrates and products in Chlamydomonas reinhardtii: glyoxylate + alanine -> glycine + pyruvate [Lain-Guelbenzu 1991]; glyoxylate + glutamate -> glycine + 2-oxoglutarate [Lain-Guelbenzu 1991]; L-alanine + 2-oxoglutarate -> pyruvate + L-glutamate [Lain-Guelbenzu 1991]
Cofactors in Chlamydomonas reinhardtii: pyridoxal 5'-phosphate (a pyridoxal phosphate protein, 2 mol pyridoxal phosphate per mol of enzyme) [Lain-Guelbenzu 1991]
Inhibitors (-) in Chlamydomonas reinhardtii: 1,10-phenanthroline (2 mM, 51% inhibition) [Lain-Guelbenzu 1991]; Aminooxyacetate (1 mM, complete inhibition) [Lain-Guelbenzu 1991]; hydroxylamine (2 mM, 96% inhibition) [Lain-Guelbenzu 1991]; L-ascorbic acid (2 mM, 25% inhibition) [Lain-Guelbenzu 1991]; p-hydroxymercuribenzoate (1 mM, complete inhibition) [Lain-Guelbenzu 1991]
KM in Chlamydomonas reinhardtii: 0.05 mM for 2-oxoglutarate (pH 7.3, 40°C) [Lain-Guelbenzu 1991]; 0.24 mM for pyruvate (pH 7.3, 40°C) [Lain-Guelbenzu 1991]; 0.52 mM for L-glutamate (pH 7.3, 40°C) [Lain-Guelbenzu 1991]; 2.7 mM for L-alanine (pH 7.3, 40°C) [Lain-Guelbenzu 1991]
Specific activity in Chlamydomonas reinhardtii: 18.66 µmol/min/mg [Lain-Guelbenzu 1991]
Subunits in Chlamydomonas reinhardtii: dimer (2 * 45000, SDS-PAGE) [Lain-Guelbenzu 1991]
Molecular weight in Chlamydomonas reinhardtii: 45000 Da (2 * 45000, SDS-PAGE) [Lain-Guelbenzu 1991]; 105000 Da (gel filtration) [Lain-Guelbenzu 1991]
pH optimum in Chlamydomonas reinhardtii: 7.3 [Lain-Guelbenzu 1991]
Temperature optimum in Chlamydomonas reinhardtii: 50 °C [Lain-Guelbenzu 1991]
Thermal stability in Chlamydomonas reinhardtii: pyridoxal 5-phosphate, L-alanine or 2-oxoglutarate protect against heat inactivation [Lain-Guelbenzu 1991]; 50 °C (50% loss of activity after 10 min) [Lain-Guelbenzu 1991]; 60 °C (more than 85% loss of activity after 5 min) [Lain-Guelbenzu 1991]
Stability in Chlamydomonas reinhardtii: pyridoxal 5'-phosphate, L-alanine or 2-oxoglutarate protects against heat inactivation [Lain-Guelbenzu 1991]
Natural substrates and products in Medicago truncatula: L-alanine + 2-oxoglutarate <=> pyruvate + L-glutamate [Diab 2016]
Substrates and products in Medicago truncatula: L-alanine + 2-oxoglutarate -> pyruvate + L-glutamate [McAllister 2013]; pyruvate + L-glutamate -> L-alanine + 2-oxoglutarate [McAllister 2013]
KM in Medicago truncatula: 0.1 mM for L-glutamate (isoform AlaAT1, pH 8.0, 20°C) [McAllister 2013]; 0.2 mM for 2-oxoglutarate (isoform AlaAT1, pH 8.0, 20°C) [McAllister 2013]; 0.3 mM for 2-oxoglutarate (isoform AlaAT2, pH 8.0, 20°C) [McAllister 2013]; 0.3 mM for L-glutamate (isoform AlaAT2, pH 8.0, 20°C) [McAllister 2013]; 1 mM for L-alanine (isoform AlaAT1, pH 8.0, 20°C) [McAllister 2013]; 1.5 mM for L-alanine (isoform AlaAT2, pH 8.0, 20°C) [McAllister 2013]; 18 mM for pyruvate (isoform AlaAT2, pH 8.0, 20°C) [McAllister 2013]; 18.6 mM for pyruvate (isoform AlaAT1, pH 8.0, 20°C) [McAllister 2013]
Expression in Medicago truncatula: up-regulated (enzyme activity, gene expression, or both increase in the roots of waterlogged plants) [Diab 2016]
Localisation in Medicago truncatula: cytosol [Ricoult 2006]; mitochondrion [Ricoult 2006, Diab 2016]; cytoplasm [McAllister 2013]
Source tissue in Medicago truncatula: leaf (cytosolic enzyme) [Ricoult 2006]; root (mitochondrial enzyme) [Ricoult 2006]; stem (mitochondrial enzyme) [Ricoult 2006]; seedling [Diab 2016]
Molecular weight in Medicago truncatula: 57900 Da (SDS-PAGE) [Ricoult 2006]
Cloning in Medicago truncatula: expression in Escherichia coli [McAllister 2013]
Purification in Medicago truncatula: Dowex 50WX8 200-400 mesh chromatography [Ricoult 2006]
Reaction and mechanism in Sus scrofa: L-alanine + 2-oxoglutarate = pyruvate + L-glutamate (ping pong type reaction) [De Rosa 1979]
Substrates and products in Sus scrofa: L-alanine + 2-oxoglutarate -> pyruvate + L-glutamate (D-alanine at 2% of the activity with L-alanine) [De Rosa 1979]
Inhibitors (-) in Sus scrofa: Aminooxyacetate (0.0004 mM, 85% inhibition of mitochondrial alanine aminotransferase) [De Rosa 1979]; cycloserine (1 mM, 10 mM, 50 mM, 10%, 52% and 100% inhibition respectively) [De Rosa 1979]; D-alanine (competitive vs. L-alanine) [De Rosa 1979]
KM in Sus scrofa: 0.4 mM for pyruvate (pH 7.8, 30°C, mitochondrial alanine aminotransferase) [De Rosa 1979]; 0.4 mM for 2-oxoglutarate (pH 7.8, 30°C, mitochondrial alanine aminotransferase) [De Rosa 1979]; 2 mM for alanine (pH 7.8, 30°C, mitochondrial alanine aminotransferase) [De Rosa 1979]; 32 mM for glutamate (pH 7.8, 30°C, mitochondrial alanine aminotransferase) [De Rosa 1979]
Specific activity in Sus scrofa: 3.55 µmol/min/mg [De Rosa 1979]; 213 µmol/min/mg [De Rosa 1979]
Localisation in Sus scrofa: mitochondrion [De Rosa 1979]
Source tissue in Sus scrofa: kidney (cortex) [De Rosa 1979]
Subunits in Sus scrofa: monomer (1 * 75000, SDS-PAGE) [De Rosa 1979]
Molecular weight in Sus scrofa: 75000 Da (1 * 75000, SDS-PAGE) [De Rosa 1979]; 80000 Da (gel filtration) [De Rosa 1979]
pH optimum in Sus scrofa: 7.5-8.5 [De Rosa 1979]
pH range in Sus scrofa: 3.5-9.5 (active over whole range) [De Rosa 1979]
Temperature optimum in Sus scrofa: 30 °C (assay at) [De Rosa 1979]
Stability in Sus scrofa: enzyme does not tolerate freezing at any stage after sonication of the isolated mitochondria [De Rosa 1979]; K+ or L-alanine stabilizes [De Rosa 1979]
Purification in Sus scrofa: Sephadex G-150, DEAE-cellulose, ammonium sulfate, isoelectric focusing [De Rosa 1979]
Natural substrates and products in Arabidopsis thaliana: L-alanine + 2-oxoglutarate <=> pyruvate + L-glutamate [Diab 2016]
Substrates and products in Arabidopsis thaliana: L-alanine + 2-oxoglutarate -> pyruvate + L-glutamate [McAllister 2013]; pyruvate + L-glutamate -> L-alanine + 2-oxoglutarate [McAllister 2013]
KM in Arabidopsis thaliana: 0.1 mM for pyruvate (pH 8.0, 20°C) [McAllister 2013]; 0.1 mM for 2-oxoglutarate (pH 8.0, 20°C) [McAllister 2013]; 1 mM for 2-oxoglutarate (pH 8.0, 20°C) [McAllister 2013]; 2.4 mM for L-alanine (pH 8.0, 20°C) [McAllister 2013]; 2.5 mM for L-glutamate (pH 8.0, 20°C) [McAllister 2013]; 4.9 mM for L-glutamate (pH 8.0, 20°C) [McAllister 2013]; 5.1 mM for pyruvate (pH 8.0, 20°C) [McAllister 2013]; 10.4 mM for L-alanine (pH 8.0, 20°C) [McAllister 2013]
Expression in Arabidopsis thaliana: up-regulated (the enzyme expression is induced under oxygen stress) [Diab 2016]
Localisation in Arabidopsis thaliana: cytoplasm [McAllister 2013]; mitochondrion [McAllister 2013, Diab 2016]
Source tissue in Arabidopsis thaliana: seedling [Diab 2016]
Cloning in Arabidopsis thaliana: expression in Escherichia coli [McAllister 2013]
Substrates and products in Canis lupus familiaris: L-alanine + 2-oxoglutarate -> pyruvate + L-glutamate [Noguchi 1977, Rajamohan 2006]
Specific activity in Canis lupus familiaris: 0.12 µmol/min/mg (enzyme from cell lysate) [Rajamohan 2006]; 229.8 µmol/min/mg (after purification) [Rajamohan 2006]
Localisation in Canis lupus familiaris: cytosol [Rajamohan 2006]; mitochondrion [Rajamohan 2006]
Source tissue in Canis lupus familiaris: liver [Noguchi 1977, Rajamohan 2006]; adipose [Rajamohan 2006]; brain [Rajamohan 2006]; gastrocnemius [Rajamohan 2006]; heart [Rajamohan 2006]; kidney [Rajamohan 2006]
Molecular weight in Canis lupus familiaris: 112000-118000 Da (gel filtration) [Noguchi 1977]; 54820 Da (calculated from sequence of cDNA) [Rajamohan 2006]; 55100 Da (LC mass spectrometry) [Rajamohan 2006]
Temperature optimum in Canis lupus familiaris: 37 °C (assay at) [Noguchi 1977]
Cloning in Canis lupus familiaris: expressed in Escherichia coli [Rajamohan 2006]
Purification in Canis lupus familiaris: HisTrap HP column chromatography [Rajamohan 2006]
Substrates and products in Atriplex spongiosa: L-alanine + 2-oxoglutarate <=> pyruvate + L-glutamate [Hatch 1973]
Inhibitors (-) in Atriplex spongiosa: malate (5 mM, 25% inhibition) [Hatch 1973]
KM in Atriplex spongiosa: 0.022 mM for pyruvate (pH 7.5, 22°C, isoenzyme 3) [Hatch 1973]; 0.028 mM for 2-oxoglutarate (pH 7.5, 22°C, isoenzyme 3) [Hatch 1973]; 0.04 mM for pyruvate (pH 7.5, 22°C, isoenzyme 2) [Hatch 1973]; 0.09 mM for 2-oxoglutarate (pH 7.5, 22°C, isoenzyme 2) [Hatch 1973]; 0.25 mM for alanine (pH 7.5, 22°C, isoenzyme 1) [Hatch 1973]; 0.3 mM for 2-oxoglutarate (pH 7.5, 22°C, isoenzyme 2) [Hatch 1973]; 0.45 mM for pyruvate (pH 7.5, 22°C, isoenzyme 1) [Hatch 1973]; 0.55 mM for glutamate (pH 7.5, 22°C, isoenzyme 1) [Hatch 1973]; 0.8 mM for glutamate (pH 7.5, 22°C, isoenzyme 3) [Hatch 1973]; 1.15 mM for glutamate (pH 7.5, 22°C, isoenzyme 2) [Hatch 1973]; 3 mM for alanine (pH 7.5, 22°C, isoenzyme 2) [Hatch 1973]; 3.1 mM for alanine (pH 7.5, 22°C, isoenzyme 3) [Hatch 1973]
Source tissue in Atriplex spongiosa: leaf [Hatch 1973]
pH optimum in Atriplex spongiosa: 7.5 [Hatch 1973]
pH range in Atriplex spongiosa: 6.4-8.7 (at least 50% of maximal activity at pH 6.4 and 8.7) [Hatch 1973]
Thermal stability in Atriplex spongiosa: 22 °C (isoenzymes 2 and 3, 10-20% loss of activity after 3 h) [Hatch 1973]
Storage in Atriplex spongiosa: 0°C, stable for several h in solution [Hatch 1973]
Purification in Atriplex spongiosa: ammonium sulfate, DEAE-cellulose, 3 isoforms [Hatch 1973]

Enzyme: EC 2.6.1.2: alanine transaminase.
Protein in Lachancea kluyveri: PYD4 (A5H0J5) (PYD4 (A5H0J5): isoform Pyd4, involved in both beta-alanine and gamma-aminobutanoic acid transamination) [Andersen 2007]; studied in [Escalera-Fanjul 2017]
Names used in Lachancea kluyveri: ALT [Andersen 2007]; beta-alanine aminotransferase [Andersen 2007]; SkPyd4p [Andersen 2007]; ALT1 [Escalera-Fanjul 2017]
Protein in Zea mays: studied in [Orzechowski 1999a, Orzechowski 1999b, Duff 2012]
Names used in Zea mays: ZmAlaAT1 [Duff 2012]; ZmAlaAT2 [Duff 2012]
Protein in Saccharomyces cerevisiae: studied in [Duff 2012, Escalera-Fanjul 2017, Rojas-Ortega 2018]; ALT1 (P52893) [McAllister 2013]
Names used in Saccharomyces cerevisiae: ScAlaAT [Duff 2012]; ALT1 [Escalera-Fanjul 2017, Rojas-Ortega 2018]
Protein in Pyrococcus furiosus: aat (Q9P9M8) [Ward 2000, McAllister 2015, McAllister 2013]
Names used in Pyrococcus furiosus: GPT [McAllister 2013]
Protein in Bos taurus: studied in [Agarwal 1985, Ruscak 1982]
Protein in Oryctolagus cuniculus: studied in [Tamaki 1982]
Protein in Candida maltosa: studied in [Umemura 1994]
Protein in Chlamydomonas reinhardtii: studied in [Lain-Guelbenzu 1991]
Protein in Medicago truncatula: studied in [Ricoult 2006, McAllister 2013, Diab 2016]
Names used in Medicago truncatula: AlaAT [Ricoult 2006, Diab 2016]; alanine aminotransferase [Diab 2016]
Protein in Sus scrofa: studied in [De Rosa 1979]
Protein in Arabidopsis thaliana: ALAAT1 (F4I7I0), ALAAT2 (Q9LDV4) [McAllister 2013]; ALAAT1 (F4I7I0) [Diab 2016]
Names used in Arabidopsis thaliana: AlaAT1 [McAllister 2013]; AlaAT2 [McAllister 2013]; AlaAT [Diab 2016]; alanine aminotransferase [Diab 2016]; At1g17290 [Diab 2016]
Protein in Canis lupus familiaris: studied in [Noguchi 1977, Rajamohan 2006]
Names used in Canis lupus familiaris: alanine aminotransferase-1 [Rajamohan 2006]; ALT1 [Rajamohan 2006]; glutamate-pyruvate transaminase [Rajamohan 2006]
Protein in Atriplex spongiosa: studied in [Hatch 1973]

References:
[Agarwal 1985] Agarwal, K. Purification and properties of L-alanine 2-oxoglutarate aminotransferase of bovine erythrocytes stroma (1985), Indian J. Biochem. Biophys., 22, 102-106.
[Ruscak 1982] Ruscak, M.; Orlicky, J.; Zubor, V.; Hager, H. Alanine aminotransferase in bovine brain: purification and properties (1982), J. Neurochem., 39, 210-216.
[Noguchi 1977] Noguchi, T.; Takada, Y.; Kido, R. Glutamate-glyoxylate aminotransferase in rat liver cytosol. Purification, properties and identity with alanine-2-oxoglutarate aminotransferase (1977), Hoppe-Seyler's Z. Physiol. Chem., 358, 1533-1542.
[Hatch 1973] Hatch, M.D. Separation and properties of leaf aspartate aminotransferase and alanine aminotransferase isoenzymes operative in the C4 pathway of photosynthesis (1973), Arch. Biochem. Biophys., 156, 207-214.
[De Rosa 1979] De Rosa, G.; Burk, T.L.; Swick, R.W. Isolation and characterization of mitochondrial alanine aminotransferase from porcine tissue (1979), Biochim. Biophys. Acta, 567, 116-124.
[Lain-Guelbenzu 1991] Lain-Guelbenzu, B.; Cardenas, J.; Munoz-Blanco, J. Purification and properties of L-alanine aminotransferase from Chlamydomonas reinhardtii (1991), Eur. J. Biochem., 202, 881-887.
[Umemura 1994] Umemura, I.; Yanagiya, K.; Komatsubara, S.; Sato, T.; Tosa, T. Purification and some properties of alanine aminotransferase from Candida maltosa (1994), Biosci. Biotechnol. Biochem., 58, 283-287.
[Tamaki 1982] Tamaki, N.; Aoyama, H.; Kubo, K.; Ikeda, T.; Hama, T. Purification and properties of beta-alanine aminotransferase from rabbit liver (1982), J. Biochem., 92, 1009-1017.
[Orzechowski 1999a] Orzechowski, S.; Socha-Hanc, J.; Paszkowski, A. Purification and properties of alanine aminotransferase from maize (Zea mays L.) leaves (1999), Acta Physiol. Plant., 21, 323-330.
[Orzechowski 1999b] Orzechowski, S.; Socha-Hanc, J.; Paszkowski, A. Alanine aminotransferase and glycine aminotransferase from maize (Zea mays L.) leaves (1999), Acta Biochim. Pol., 46, 447-457.
[Ward 2000] Ward, D.E.; Kengen, S.W.; van Der Oost, J.; de Vos, W.M. Purification and characterization of the alanine aminotransferase from the hyperthermophilic Archaeon pyrococcus furiosus and its role in alanine production (2000), J. Bacteriol., 182, 2559-2566.
[Andersen 2007] Andersen, G.; Andersen, B.; Dobritzsch, D.; Schnackerz, K.D.; Piskur, J. A gene duplication led to specialized gamma-aminobutyrate and beta-alanine aminotransferase in yeast (2007), FEBS J., 274, 1804-1817.
[Ricoult 2006] Ricoult, C.; Echeverria, L.O.; Cliquet, J.B.; Limami, A.M. Characterization of alanine aminotransferase (AlaAT) multigene family and hypoxic response in young seedlings of the model legume Medicago truncatula (2006), J. Exp. Bot., 57, 3079-3089.
[Rajamohan 2006] Rajamohan, F.; Nelms, L.; Joslin, D.L.; Lu, B.; Reagan, W.J.; Lawton, M. cDNA cloning, expression, purification, distribution, and characterization of biologically active canine alanine aminotransferase-1 (2006), Protein Expr. Purif., 48, 81-89.
[Duff 2012] Duff, S.M.; Rydel, T.J.; McClerren, A.L.; Zhang, W.; Li, J.Y.; Sturman, E.J.; Halls, C.; Chen, S.; Zeng, J.; Peng, J.; Kretzler, C.N.; Evdokimov, A. The enzymology of alanine aminotransferase (AlaAT) isoforms from Hordeum vulgare and other organisms, and the HvAlaAT crystal structure (2012), Arch. Biochem. Biophys., 528, 90-101.
[McAllister 2015] McAllister, C.H.; Good, A.G. Alanine aminotransferase variants conferring diverse NUE phenotypes in Arabidopsis thaliana (2015), PLoS ONE, 10, e0121830.
[McAllister 2013] McAllister, C.H.; Facette, M.; Holt, A.; Good, A.G. Analysis of the enzymatic properties of a broad family of alanine aminotransferases (2013), PLoS ONE, 8, e55032.
[Escalera-Fanjul 2017] Escalera-Fanjul, X.; Campero-Basaldua, C.; Colon, M.; Gonzalez, J.; Marquez, D.; Gonzalez, A. Evolutionary diversification of alanine transaminases in yeast Catabolic specialization and biosynthetic redundancy (2017), Front. Microbiol., 8, 1150 .
[Rojas-Ortega 2018] Rojas-Ortega, E.; Aguirre-Lopez, B.; Reyes-Vivas, H.; Gonzalez-Andrade, M.; Campero-Basaldua, J.; Pardo, J.; Gonzalez, A. Saccharomyces cerevisiae differential functionalization of presumed ScALT1 and ScALT2 alanine transaminases has been driven by diversification of pyridoxal phosphate interactions (2018), Front. Microbiol., 9, 944 .
[Diab 2016] Diab, H.; Limami, A. Reconfiguration of N metabolism upon hypoxia stress and recovery Roles of alanine aminotransferase (AlaAt) and glutamate dehydrogenase (GDH) (2016), Plants (Basel), 5, 345-367 .